SynGO synapse annotation of Flna
GO-CAM causal activity model. Organism: Mus musculus.
Rationale: Knockdown of FLNA causes a reduction in spine density, increase in spine length and decrease in spine width, indicating a less mature spine morphology. Therefore I assigned the GO term modification of postsynaptic structure.. Experimental description: from main text: "We co-transfected MHNs with tdT together with scr or Flna-specific shRNA (shFlna) alone or together with shPhd2." n.b. MHN stands for mouse hippocampal neurons
Gene products: Flna

Annotated activities:
1. activity of Flna [PMID 26972007]
   part of: synapse organization [PMID 26972007]